Reaction: fragments of immunoglobulin A (MNXM17883) = an immunoglobulin A (MNXM96949) + H2O (WATER)
Not balanced or not checked.
Compounds:
- fragments of immunoglobulin A (MNXM17883; metacycM:fragments-of-immunoglobulin-A)
- an immunoglobulin A (MNXM96949; metacycM:immunoglobulin-A)
- H2O (WATER; mnx:WATER), H2O, charge 0, SMILES [H]O[H]

The same reaction in each source database:
- MetaCyc: an immunoglobulin A + H2O => fragments of immunoglobulin A
- ModelSEED: H2O + immunoglobulin-A = fragments-of-immunoglobulin-A

Names: IgA-specific serine endopeptidase; 3.4.21.72-RXN.c; IgA protease; IgA proteinase; IgA-specific proteinase; immunoglobulin A protease; immunoglobulin A proteinase
EC numbers: 3.4.21.72 (IgA-specific serine endopeptidase)
Source identifiers: MetaCyc 3.4.21.72-RXN, ModelSEED rxn18105
MetaNetX MNXR115494
